# TetR/AcrR family transcriptional regulator, repressor of fatR-cypB operon
KEGG ortholog K22106
Symbol: fatR, bscR

Functional classification:
  KEGG Orthology (KO) > Brite Hierarchies > Protein families: genetic information processing > Transcription factors
  Transcription factors > Prokaryotic type > Helix-turn-helix > TetR/AcrR family

Genes in model organisms:
  Bacillus subtilis subsp. subtilis 168: bscR

Cross-references:
  COG: COG1309

References:
  Lee TR et al. Transcriptional regulation of the Bacillus subtilis bscR-CYP102A3 operon by the BscR repressor and differential induction of cytochrome CYP102A3 expression by oleic acid and palmitate. J Biochem 130:569-74 (2001) doi:10.1093/oxfordjournals.jbchem.a003020
